isobutyryl-1-carnitine
Homo sapiens, Comparative Toxicogenomics Database, MeSH C020381

Effects on cell and tissue processes:
- [[Plasticizers co-treated with Cosmetics co-treated with Flame Retardants co-treated with perfluorooctanoic acid co-treated with Phytoestrogens] affects carnitine metabolic process] which affects the abundance of isobutyryl-1-carnitine, in MCF-7 Cells (PMID 33325755)
- [sodium arsenite affects lipid metabolic process] which results in decreased abundance of isobutyryl-1-carnitine, in Hep G2 Cells (PMID 38734222)
